Joint analysis of DEGs and DEMs involved in different developmental stages of male and female flowers of S
Integrating transcriptome and metabolome analyses to characterize flower development in Salix variegata franch., a typical dioecious plant. Huan Zhang, et al. Sci Rep. 2025;15(NA). PMC11889119, F5

Joint analysis of DEGs and DEMs involved in different developmental stages of male and female flowers of S. variegata (A) Integration pathways of DEGs and DEMs involved in phenylpropanoid and flavonoid biosynthesis. Pathways were remapped according to ko00940, ko00941, ko00942, ko00944, ko00945 in the KEGG database (www.kegg.jp/kegg/kegg1.html. The Kanehisa laboratory have happily provided permission). Red and green colors indicate metabolites with relatively high levels and metabolites with relatively low levels, respectively. Red and blue colors indicate genes with up-regulated expression and genes with down-regulated expression, respectively. From left to right, the six squares represent the three extremes of S. variegata male and female flower. COMT (Sva12G000240, Sva12G000580, Sva14G007990, Sva14G008010, Sva16G028990, Sva16G029010). CSE, caffeoylshikimate esterase (Sva01G014390, Sva02G016820, Sva08G003850, Sva10G009810, Sva10G016780, Sva14G009920, Sva13G007050). 4CL (Sva01G002770, Sva01G004170, Sva03G006690, Sva03G014220, Sva06G013710, Sva10G004990, Sva12G008250, Sva12G008260, Sva15G009870, Sva17G002660, Sva17G012550); F5H (Sva05G008980, Sva07G001420). CCR, cinnamoyl-CoA reductase (Sva01G003320, Sva01G003330, Sva01G003340, Sva01G011550, Sva01G018420, Sva02G000420, Sva02G000430, Sva03G006210, Sva03G013750, Sva06G014290, Sva09G004650, Sva09G006230, Sva13G008720, Sva16G014550, Sva17G012280). CAD (Sva09G007840, Sva16G017940). UGT72E, coniferyl-alcohol glucosyltransferase (Sva07G002590). E2.1.1.104, caffeoyl-CoA O-methyltransferase (Sva09G008160, Sva10G007240, Sva16G018260). F3H, naringenin 3-dioxygenase (Sva05G008660, Sva16G030040). CYP75B1, flavonoid 3’-monooxygenase (Sva13G007050). DFR, (Sva02G002830, Sva03G010140, Sva08G011450). ANS (Sva01G009400, Sva03G008470, Sva06G008290, Sva06G008300, Sva16G010160). FLS (Sva03G001460, Sva10G014730, Sva19G000640). BZ1 (Sva09G011020, Sva09G011040, Sva09G011050, Sva13G011910). UGT79B1 (Sva11G006400). (B) Correlation heat map of gene expression of each module and important DEMs in S. variegata. (C) Network of relationships between TFs, DEGs, and metabolites involved in the phenylpropanoid and flavonoid pathways. The green, pink, and rose node sub-tables represent key genes, key TFs, and key metabolites related to S. variegata flower development
